Transcription factor: en (engrailed)
Organism: Drosophila melanogaster
Source: DroID transcription factor to gene interactions

Targets from REDfly-18-JAN-11 (8):
ci Dll dpp ftz ph-d ph-p rpr Ubx

Targets from modENCODE-24-JAN-11 (111):
l(3)neo38, EMC6, LS2, GlcAT-P, CG9173, Sox14, Dfd, mir-ban, Pi3K92E, ptc, aph-1, emc, mir-10, CG18507, mthl5, CG9752, mir-34, caps, Herc4, tna, pes, IPIP, CG11710, mir-184, Con,
Hr96, Dr, Pax, mir-313, CG3491, slmo, mir-92b, mir-312, LeuRS-m, Tm2, mir-958, CG34179, CG32815, SLIRP1, mir-277, Dys, HmgZ, CG6574, CG6660, CG2124, Dhc64C, CG15040, Gbs-70E, H15, CG3706,
Targ1, mir-311, opa, CG10804, mir-1002, Prtl99C, Pus1, Wnt2, anox, Nmnat, Hcf, Madm, ssh, sturkopf, Hmr, GstT4, Acox57D-d, Poxn, Hmgs, CG8541, CG8230, CG10802, mbf1, CG31388, NTPase,
CG13045, CG13085, mid, HDAC11, mal, Cpr76Bb, mir-310, Snx21, mTTF, Atg16, CG13204, Vmat, E(spl)mbeta-HLH, Lgr1, Ptp61F, lilli, ACOX1, FBgn0262511, MICU3, CG14540, Hex-A, CG5608, arg, Sym, inv,
Gdi, prtp, Arms, tbrd-1, CG14598, Act5C, bon, CG18404, PH4alphaNE2, gcm2, mir-968

Targets from modENCODE-24-JAN-11,REDfly-18-JAN-11 (1):
- en (engrailed)
